Relations of Saccharomyces cerevisiae Ribose 5-phosphate in KEGG, through Pathway Commons
These relations were computed from reaction records, so a cited paper may support only one of the underlying steps.

Ribose 5-phosphate is produced from D-Ribose.
Ribose 5-phosphate is used to produce ATP; D-Ribose.
Ribose 5-phosphate reacts with ADP.